Regulon: PhoB regulon
Species: Desulfomicrobium baculatum DSM 4028
Database: RegPrecise 3
Biological process: Phosphate metabolism
Effector: Inorganic phosphate
Regulator family: OmpR
Regulator locus tag: Dbac_2662
Regulog: PhoB - Desulfovibrionales
Regulator type: Transcription factor
Regulation mode: activator
Size: 27 genes in 9 operons
Method: comparative genomics reconstruction; positions are relative to the first gene's start codon

Regulated operons:
- Dbac_0213. Sites: TTGTTACCGCTCTGTGAC at -132 (score 4.7); CTGTGACAGTTTTGTTTC at -121 (score 4.2); TTGTCATACAATTGTCAC at -40 (score 5.4). Genes: Dbac_0213: Na/Pi-cotransporter II-related protein.
- Dbac_1141. Sites: TCGTCACACATCTGTCAC at -129 (score 5.5); CTGTCACACCCCTGTCAT at -118 (score 4.8); CTGTCATCCGATTTTGAC at -107 (score 4.2). Genes: Dbac_1141: methyl-accepting chemotaxis sensory transducer.
- Dbac_1842-Dbac_1841-Dbac_1840-Dbac_1839-Dbac_1838. Sites: TTGACATCATCCTGTCAC at -104 (score 4.3); TTGTCATTCTTATGTCAC at -64 (score 4.7); ATGTCACAGTTTCGAAAC at -53 (score 4.5). Genes: Dbac_1842: extracellular solute-binding protein family 1; Dbac_1841: ABC transporter related; Dbac_1840: binding-protein-dependent transport systems inner membrane component; Dbac_1839: Amidase; Dbac_1838: cytidine deaminase.
- Dbac_2694. Sites: CCGTGACCGCACCGTGAC at -114 (score 4.5); CTGTCACCCAAACGTCAC at -62 (score 4.8); ACGTCACCGCGCTGTCAC at -51 (score 5.1). Genes: Dbac_2694: inner membrane protein YohD.
- Dbac_2705. Sites: CTGTGACATTTGCGTCAC at -141 (score 4); GCGTCACAGTTCCGTGAC at -130 (score 5); TTGCCATGCAAGCGTAAC at -70 (score 3.8). Genes: Dbac_2705: conserved domain protein/glycosyl transferase, group 1 family protein.
- Dbac_2663. Sites: GTGTGACAGCATTGTGAC at -180 (score 5.1); TTGTCGCGAAACTGTCGC at -103 (score 4). Genes: Dbac_2663: diguanylate cyclase/phosphodiesterase.
- Dbac_2704-Dbac_2703-Dbac_2702-Dbac_2701-Dbac_2700-Dbac_2699-Dbac_2698-Dbac_2697-Dbac_2696-Dbac_2695. Sites: CTGTCACGGAACTGTGAC at -107 (score 5.2); CTGTGACGCAAATGTCAC at -96 (score 4.5). Genes: Dbac_2704: conserved hypothetical protein; Dbac_2703: conserved hypothetical protein; Dbac_2702: hypothetical protein; Dbac_2701: phosphate uptake regulator, PhoU; Dbac_2700: RimK domain protein ATP-grasp; Dbac_2699: HPr kinase; Dbac_2698: protein of unknown function UPF0052 and CofD; Dbac_2697: hypothetical protein; Dbac_2696: histone family protein DNA-binding protein; Dbac_2695: Radical SAM domain protein.
- phoB-Dbac_2661-Dbac_2660-phoU. Site: GTGTCACAATGCTGTCAC at -98 (score 5.5). Genes: phoB (Dbac_2662): phosphate regulon transcriptional regulator PhoB; Dbac_2661: PAS/PAC sensor signal transduction histidine kinase; Dbac_2660: phosphate ABC transporter, ATPase subunit; phoU (Dbac_2659): Phosphate transport system regulatory protein PhoU.
- Dbac_2679-pstC-2-pstA-2. Sites: TTGTCACACCTCTGTCAC at -113 (score 5.6); GCCTCAACATCCTGTAAC at -91 (score 4.1). Genes: Dbac_2679: periplasmic phosphate binding protein; pstC-2 (Dbac_2680): Phosphate transport system permease protein PstC (TC 3.A.1.7.1); pstA-2 (Dbac_2681): Phosphate transport system permease protein PstA (TC 3.A.1.7.1).
